MNXR142703: B mannosyltransferase, endoplasmic reticulum

Reaction: Dolichol phosphate, human liver homolog + 10 (dimannosyl),(phosphoethanolaminyl)-mannosyl-glucosylaminyl-acylphosphatidylinositol (H6) = Dolichyl phosphate D-mannose, human liver homolog + 10 (mannosyl),(phosphoethanolaminyl)-mannosyl-glucosylaminyl-acylphosphatidylinositol (B)
Not balanced or not checked.
Compounds:
- Dolichol phosphate, human liver homolog (MNXM145597; biggM:dolp__L)
- (dimannosyl),(phosphoethanolaminyl)-mannosyl-glucosylaminyl-acylphosphatidylinositol (H6) (MNXM5383; biggM:m2emgacpail_hs)
- Dolichyl phosphate D-mannose, human liver homolog (MNXM145684; biggM:dolmanp__L)
- (mannosyl),(phosphoethanolaminyl)-mannosyl-glucosylaminyl-acylphosphatidylinositol (B) (MNXM6017; biggM:memgacpail_hs)

The same reaction in each source database:
- BiGG BMTer_L (B mannosyltransferase, endoplasmic reticulum): H+ + 0.1 Dolichol phosphate, human liver homolog + (dimannosyl),(phosphoethanolaminyl)-mannosyl-glucosylaminyl-acylphosphatidylinositol (H6) = 0.1 Dolichyl phosphate D-mannose, human liver homolog + (mannosyl),(phosphoethanolaminyl)-mannosyl-glucosylaminyl-acylphosphatidylinositol (B)
